Automatic matches of the figure's words to Homo sapiens gene names (unchecked): GSDMB, CTD, NLRP3, IL1B, PFAS, GSDMD, AIM2, TLR4
Automatic matches of the figure's words to Mus musculus gene names (unchecked): Nlrp3, Pfas, Gsdmd, Aim2

Caption: Pyroptosis in asthma. Environmental allergens activate the NLRP3/caspase-1/GSDMD signaling pathway to trigger pyroptosis of BECs. Meanwhile, allergens induce the increased transcription of GSDMB, which results in GSDMB-dependent pyroptosis. Pyroptosis of BECs leads to the loss of epithelial integrity and increased secretion of pro-inflammatory cytokines such as IL-1β and IL-18, which promote augmented and persistent pulmonary inflammation downstream. Additionally, macrophages are the main effectors against environmental particles. PFAS triggers AIM2 inflammasome-induced pyroptosis of macrophages by causing mitochondrial damage, which results in the accumulation of mtDNA. Additionally, bacteria induce pyroptosis of macrophages by activating the TLR4/NLRP3/caspase-1/GSDMD pathway. Meanwhile, LPS causes the upregulation of IFN-β, which results in the activation of STAT1. The activation of STAT1 leads to the increased caspase-4/11, which is important in the pyroptotic signaling pathway. PGE2 indirectly inhibits the caspase-4/11-induced pyroptosis in macrophages by suppressing IFN-β to take a protective role in asthma. Note: BECs, bronchial epithelial cells; PFAS, perfluoroalkyl substance; mtDNA, mitochondrial DNA; AIM2, absent in melanoma 2; IFN-β, interferon-beta; STAT1, signal transducer and activator of transcription 1; PGE2, prostaglandin E2
Paper: Pyroptosis in inflammation-related respiratory disease. Yuanyu Feng, et al. J Physiol Biochem. 2022;78(4):721-737. PMC9684248, F3
Pathway figure: Pyroptosis in inflammation-related respiratory disease
